PathWhiz reactions with no enzyme recorded

Cyanocobalamin => Cobalamin
Isoniazid + Pyruvic acid => Isoniazid pyruvate + Water
Isoniazid + Oxoglutaric acid => Water + Isoniazid α-ketoglutaric acid
Isonicotinic acid + Glycine => Isonicotinylglycine
Calcium => [Calcium:Calmodulin]
Adenosine triphosphate + Water => Adenosine diphosphate + Phosphate
Calcium + Troponin => [Calcium:Troponin]
Indole-5,6-quinone + 5,6-Dihydroxyindole-2-carboxylic acid + 5,6-Dihydroxyindole + Indole-5,6-quinone-2-carboxylate => Melanochrome
Melanochrome => Eumelanin
[Gαq:Guanosine diphosphate:Gβγ:Muscarinic acetylcholine receptor M3] => Gβγ + [Guanosine triphosphate:Gαq] + Muscarinic acetylcholine receptor M3
[Glucagon-like peptide 1 receptor:Guanosine triphosphate:Gαq:Gβγ] => [Guanosine triphosphate:Gαq] + Gβγ + Glucagon-like peptide 1 receptor
D-Glucose + Adenosine triphosphate + D-Glucose + Adenosine triphosphate => Glucose 6-phosphate + Adenosine diphosphate + Glucose 6-phosphate + Adenosine diphosphate
α-D-Glucose + Adenosine triphosphate => Glucose 6-phosphate + Adenosine diphosphate
α-D-Glucose <=> β-D-Glucose
Adenosine triphosphate + β-D-Glucose => Adenosine diphosphate + β-D-Glucose 6-phosphate
Fructose 6-phosphate <=> Glucose 6-phosphate
β-D-Glucose 6-phosphate <=> Fructose 6-phosphate
Fructose 6-phosphate + Adenosine triphosphate => Fructose 1,6-bisphosphate + Adenosine diphosphate
Fructose 1,6-bisphosphate => D-Glyceraldehyde 3-phosphate + Dihydroxyacetone phosphate
Dihydroxyacetone phosphate <=> D-Glyceraldehyde 3-phosphate
Glucose 1-phosphate + Water => D-Glucose + Phosphate
D-Glyceraldehyde 3-phosphate + NAD + Phosphoric acid <=> Glyceric acid 1,3-biphosphate + NADH
Glyceric acid 1,3-biphosphate <=> 2,3-Diphosphoglyceric acid
Glyceric acid 1,3-biphosphate + Adenosine diphosphate => 3-Phosphoglyceric acid + Adenosine triphosphate
2,3-Diphosphoglyceric acid + Water <=> 3-Phosphoglyceric acid + Phosphate
3-Phosphoglyceric acid <=> 2-Phospho-D-glyceric acid
2-Phospho-D-glyceric acid <=> Phosphoenolpyruvic acid + Water
Adenosine triphosphate + Pyruvic acid <=> Adenosine diphosphate + Phosphoenolpyruvic acid
Prostaglandin D2 => Prostaglandin D2 receptor
Prostaglandin F2a => Prostaglandin F2-alpha receptor
Prostaglandin E2 => Prostaglandin E2 receptor EP1 subtype  PTGER1
Prostaglandin I2 => Prostacyclin receptor  PTGIR
Thromboxane A2 => Thromboxane A2 receptor  TBXA2R
Anandamide => Cannabinoid receptor 1  CNR1
Anandamide => Cannabinoid receptor 2   CNR2
Ibuprofen => Cannabinoid receptor 2   CNR2
Hydrogen peroxide => Hydroxide
Superoxide => Hydrogen peroxide
Oxygen => Superoxide
Ozone => Superoxide
Superoxide => Peroxynitrite
Nitric oxide => Peroxynitrite
TGF-beta receptor type-1 => MMP-9
Glucose => Glucose 6-phosphate
Ibuprofen => [Cannabinoid receptor 2   CNR2:Ibuprofen]
Anandamide => [Cannabinoid receptor 2   CNR2:Ibuprofen]
Coagulation factor IXa + Coagulation factor VIII => Tenase complex
Coagulation factor Xa + Coagulation factor V => Prothrombinase complex
Ximelagatran => Melagatran
Beta-1 adrenergic receptor  ADRB1 => Adenylate cyclase type 1  ADCY1
Adenylate Cyclase  + Adenosine triphosphate => cAMP
Adenylate cyclase type 1  ADCY1 + Adenosine triphosphate => cAMP
cAMP => cAMP-dependent protein kinase catalytic subunit alpha  PRKACA
cAMP-dependent protein kinase catalytic subunit alpha  PRKACA => Nitric oxide synthase, endothelial NOS3
Nitric oxide synthase, endothelial NOS3 => Nitric oxide
cAMP-dependent protein kinase catalytic subunit alpha  PRKACA => Proto-oncogene tyrosine-protein kinase Src SRC
Caspase-3 => Caspase-9
Proto-oncogene tyrosine-protein kinase Src SRC => hypoxia-inducible factor-1α
hypoxia-inducible factor-1α => Vascular endothelial growth factor A
hypoxia-inducible factor-1α => Fibroblast growth factor 2
hypoxia-inducible factor-1α => 72 kDa type IV collagenase MMP2	
hypoxia-inducible factor-1α => Endoglin ENG
hypoxia-inducible factor-1α => Erythropoietin
hypoxia-inducible factor-1α => Transcription factor SOX-2 SOX2
Propranolol => Beta-1 adrenergic receptor  ADRB1
Propranolol => [Propranolol:Beta-1 adrenergic receptor]
Eriodictyol chalcone => Eriodictyol
Homoeriodictyol chalcone => Homoeriodictyol
Isoliquiritigenin => Butein
(+)-7-epi-jasmonoyl-CoA + Water => (+)-7-epi-jasmonate + Coenzyme A + Hydrogen Ion
Indole-5,6-quinone + Oxygen => Water + Eumelanin
5,6-Indolequinone-2-carboxylic acid => Eumelanin
Lactose permease => lactose / melibiose:H+ symporter LacY
Adenosine triphosphate + Mevalonic acid-5P => Adenosine diphosphate + (R)-5-Diphosphomevalonic acid
Adenosine triphosphate + (R)-5-Diphosphomevalonic acid => Adenosine diphosphate + Phosphate + Isopentenyl pyrophosphate + Carbon dioxide
Isopentenyl pyrophosphate <=> Dimethylallylpyrophosphate
Dimethylallylpyrophosphate + Isopentenyl pyrophosphate => Geranyl-PP + Pyrophosphate
Geranyl-PP + Isopentenyl pyrophosphate => Farnesyl pyrophosphate + Pyrophosphate
(S)-2,3-Epoxysqualene => Lanosterol
Lanosterol + NADPH <=> 24,25-Dihydrolanosterol + NADP
Lanosterol + 3 Oxygen + 3 NADPH => 4,4-Dimethylcholesta-8,14,24-trienol + Formic acid + 3 NADP + 4 Water
4,4-Dimethylcholesta-8,14,24-trienol + NADPH => 4,4-Dimethyl-5a-cholesta-8,24-dien-3-b-ol + NADP
3-Hydroxy-3-methylglutaryl-CoA + NADPH => Mevalonic acid + NADP + Coenzyme A
4,4-Dimethyl-5a-cholesta-8,24-dien-3-b-ol + Hydrogen Ion + Oxygen + NADPH => 4α-hydroxymethyl-4β-methyl-5α-cholesta-8,24-dien-3β-ol + NADP + Water
4α-hydroxymethyl-4β-methyl-5α-cholesta-8,24-dien-3β-ol + Hydrogen Ion + Oxygen + NADPH =>  4α-formyl-4β-methyl-5α-cholesta-8,24-dien-3β-ol + Water + NADP
 4α-formyl-4β-methyl-5α-cholesta-8,24-dien-3β-ol + Oxygen + NADPH =>  4β-methyl-4α-carboxy-cholesta-8,24-dien-3β-ol + Water + NADP
 4β-methyl-4α-carboxy-cholesta-8,24-dien-3β-ol + NADP => 3-Keto-4-methylzymosterol + Carbon dioxide + NADPH
3-Keto-4-methylzymosterol + NADPH + Hydrogen Ion => NADP + 4a-Methylzymosterol
4a-Methylzymosterol + Hydrogen Ion + Oxygen + NADPH => Water + NADP + 4α-hydroxymethyl-5α-cholesta-8,24-dien-3β-ol
4α-hydroxymethyl-5α-cholesta-8,24-dien-3β-ol + Hydrogen Ion + Oxygen + NADPH => 4α-formyl-5α-cholesta-8,24-dien-3β-ol + Water + NADP
4α-formyl-5α-cholesta-8,24-dien-3β-ol + Oxygen + NADPH =>  4α-carboxy-5α-cholesta-8,24-dien-3β-ol + Water + NADP
 4α-carboxy-5α-cholesta-8,24-dien-3β-ol + NADP => 5α-cholesta-8,24-dien-3-one + Carbon dioxide + NADPH
5α-cholesta-8,24-dien-3-one + NADPH + Hydrogen Ion => Zymosterol + NADP
Zymosterol + S-Adenosylmethionine => fecosterol + S-Adenosylhomocysteine + Hydrogen Ion
fecosterol => Episterol
Episterol + Hydrogen Ion + Oxygen + ferrocytochrome c => 5,7,24(28)-Ergostatrienol + Water + ferricytochrome c
5,7,24(28)-Ergostatrienol + Hydrogen Ion + NADPH + Oxygen =>  ergosta-5,7,22,24(28)-tetraen-3-β-ol + NADP + Water
 ergosta-5,7,22,24(28)-tetraen-3-β-ol + Hydrogen Ion + NADPH => Ergosterol + NADP
4-Hydroxycilostazol => 3,4-Dehydrocilostazol
4-cis-Hydroxy cilostazol <=> 4'-trans-Hydroxycilostazol
Anthranilate synthase component 1 + Anthranilate phosphoribosyltransferase => anthranilate synthase
Galactoside O-acetyltransferase => ρ-independent terminator
Activator binding site => Promoter
Anthranilate isomerase => Tryptophan biosynthesis protein
Tryptophan synthase β chain => tryptophan synthase, β subunit dimer
Tryptophan synthase α chain =>  tryptophan synthase, α subunit
Tryptophan synthase α chain => ρ-independent terminator
trp operon leader peptide => ρ-independent terminator
ρ-independent terminator => Anthranilate synthase component 1
Promoter <=> operator
2-C-methyl-D-erythritol 2,4-cyclodiphosphate synthase =>  2C-methyl-D-erythritol 2,4-cyclodiphosphate synthase
2-C-methyl-D-erythritol 4-phosphate cytidylyltransferase => 2-C-methyl-D-erythritol 4-phosphate cytidylyltransferas
Promoter => 2-C-methyl-D-erythritol 4-phosphate cytidylyltransferase
2-C-methyl-D-erythritol 2,4-cyclodiphosphate synthase => terminator
Elongation factor Tu 2 => ρ-independent terminator
Promoter => tRNA-Thr(UGU)
superoxide dismutase (Fe) => Superoxide dismutase
superoxide dismutase (Fe) => ρ-independent terminator
Promoter => superoxide dismutase (Fe)
Putative type II secretion system protein D => Putative secretin D
Putative type II secretion system protein F => General secretion pathway protein F
Putative type II secretion system protein I => Putative type II secretion system protein I\
Type 4 prepilin-like proteins leader peptide-processing enzyme => Leader peptide-processing enzyme
Type 4 prepilin-like proteins leader peptide-processing enzyme => terminator
Promoter => Putative type II secretion system protein C